Organism: Haemophilus influenzae (strain PittEE)

Member: Beta-hexosaminidase, gene nagZ (CGSHiEE_07165), UniProt A5UDA9, EC 3.2.1.52
  Hydrolysis of terminal non-reducing N-acetyl-D-hexosamine residues in N-acetyl-beta-D-hexosaminides.
  Location: Cytoplasm
  Function: Plays a role in peptidoglycan recycling by cleaving the terminal beta-1,4-linked N-acetylglucosamine (GlcNAc) from peptide-linked peptidoglycan fragments, giving rise to free GlcNAc, anhydro-N-acetylmuramic acid and anhydro-N-acetylmuramic acid-linked peptides.
  Evidence for the pathway: by sequence model

Pathway: peptidoglycan recycling (cell wall biogenesis) in Haemophilus influenzae (strain PittEE).
